Relations of Homo sapiens FKBP14 in HumanCyc, through Pathway Commons
Pathway Commons derived these pairs by rule from the database's reactions. Any PMIDs belong to those reactions, and may not test the pair.

FKBP14 controls consumption of peptidylproline (omega=180).
FKBP14 controls production of peptidylproline (omega=0).